Enzyme class EC 1.99.2.-: Oxidoreductases > Other enzymes using O2 as oxidant > Oxygenases

Members:

- EC 1.99.2.1: Transferred entry: 1.13.11.12 (linoleate 13S-lipoxygenase)
- EC 1.99.2.2: Transferred entry: 1.13.11.1 (catechol 1,2-dioxygenase)
- EC 1.99.2.3: Transferred entry: 1.13.11.3 (protocatechuate 3,4-dioxygenase)
- EC 1.99.2.4: Transferred entry: 1.13.11.4 (gentisate 1,2-dioxygenase)
- EC 1.99.2.5: Transferred entry: 1.13.11.5 (homogentisate 1,2-dioxygenase)
- EC 1.99.2.6: Transferred entry: 1.13.99.1 (inositol oxygenase)
